Developing Clostridia as Cell Factories for Short- and Medium-Chain Ester Production
Developing Clostridia as Cell Factories for Short- and Medium-Chain Ester Production. Qingzhuo Wang, et al. Front Bioeng Biotechnol. 2021;9:661694. PMC8215697, F1

Clostridia are promising cell factories for short- and medium-chain ester production. (A), process and methods for ester production by Clostridia from various feedstocks; (B), metabolic pathway for ester precursors (short-chain acids or acyl CoA, and alcohols) in some Clostridia; (C), matrix of esters putatively produced by Clostridia based on the above precursors. pfor, pyruvate: ferredoxin oxidoreductase; thl, acetyl-CoA acetyltransferase; hbd, beta-hydroxybutyryl-CoA dehydrogenase; crt, crotonase; bcd/ter, butyryl-CoA dehydrogenase; adhE or adhE1/2, acetaldehyde/ethanol dehydrogenase; pta, phosphotransacetylase; ack, acetate kinase; ctfAB, acetate/butyrate-acetoacetate COA-transferase; adc, acetoacetate decarboxylase; Sadh, primary/secondary alcohol dehydrogenase; ptb, phosphate butyryl-transferase; buk, butyrate kinase; hyd, ferredoxin hydrogenase; bdhA/B, butanol dehydrogenase; edh, alcohol dehydrogenase; ilvIH, acetolactate synthase; ilvC, keto-acid reductoisomerase; kivd, α-ketoisovalerate decarboxylase; adhA, alcohol dehydrogenase; aldc, acetolactate decarboxylase; acr, acetoin reductase; pduCDE, diol dehydratase. Dash lines indicate putative pathways.

Candidate Homo sapiens genes, from OCR of the figure and alias matching: HBD, ACR
